Pathway: tetrahydrofolate interconversion
Organism: Brucella canis (strain ATCC 23365 / NCTC 10854 / RM-666)

Class: One-carbon metabolism

Member: Bifunctional protein FolD, gene folD (BCAN_B0794), UniProt A9MC67, EC 1.5.1.5, 3.5.4.9
  (6R)-5,10-methylene-5,6,7,8-tetrahydrofolate + NADP(+) = (6R)-5,10-methenyltetrahydrofolate + NADPH [RHEA:22812]
  (6R)-5,10-methenyltetrahydrofolate + H2O = (6R)-10-formyltetrahydrofolate + H(+) [RHEA:23700]
  Evidence for the pathway: by sequence model
Member: Serine hydroxymethyltransferase, gene glyA (BCAN_A0778), UniProt A9MAE5, EC 2.1.2.1
  (6R)-5,10-methylene-5,6,7,8-tetrahydrofolate + glycine + H2O = (6S)-5,6,7,8-tetrahydrofolate + L-serine [RHEA:15481]
  Cofactors: pyridoxal 5'-phosphate
  Location: Cytoplasm
  Function: Catalyzes the reversible interconversion of serine and glycine with tetrahydrofolate (THF) serving as the one-carbon carrier. This reaction serves as the major source of one-carbon groups required for the biosynthesis of purines, thymidylate, methionine, and other important biomolecules. Also exhibits THF-independent aldolase activity toward beta-hydroxyamino acids, producing glycine and aldehydes, via a retro-aldol mechanism.
  Evidence for the pathway: by sequence model
